Reaction: ATP + Arg-Pro-Arg-Ala-Gly-Ser-Phe <-> ADP + Arg-Pro-Arg-Ala-Gly-Ser-phosphate-Phe (SABIO-RK)

Homo sapiens: non-specific serine/threonine protein kinase (EC 2.7.11.1), AKT1 (P31749). Source: Molecular basis for the substrate specificity of protein kinase B; comparison with MAPKAP kinase-1 and p70 S6 kinase (PMID 8985174).
  Arg-Pro-Arg-Ala-Gly-Ser-Phe + ATP => Arg-Pro-Arg-Ala-Gly-Ser-phosphate-Phe + ADP; rate law Michaelis-Menten; recombinant; pH 7.5, 30 °C; Km(Arg-Pro-Arg-Ala-Gly-Ser-Phe) 4.9e-05 M, concentration(ATP) 0.0001 M, concentration(unknown compound) 3.333e-09 M s^-1, Vmax 1.9e-06 mol s^-1 g^-1